MNXR117870: lipoamidase

Reaction: (R)-lipoate + a [lipoyl-carrier protein]-L-lysine = a [lipoyl-carrier protein]-N6-[(R)-lipoyl]-L-lysine + H2O
Mass and charge balanced.
Compounds:
- (R)-lipoate (MNXM1371179; chebi:83088), C8H13O2S2, charge -1, SMILES O=C([O-])CCCC[C@@H]1CCSS1
- a [lipoyl-carrier protein]-L-lysine (MNXM146358; metacycM:Lipoyl-Protein-L-Lysine), C6H13N2O*2, charge 1, SMILES [*]N[C@@H](CCCC[NH3+])C([*])=O
- a [lipoyl-carrier protein]-N6-[(R)-lipoyl]-L-lysine (MNXM741252; metacycM:Lipoyl-Protein-N6-lipoyllysine), C14H24N2O2S2*2, charge 0, SMILES [*]N[C@@H](CCCCNC(=O)CCCC[C@H]1CCSS1)C([*])=O
- H2O (WATER; mnx:WATER), H2O, charge 0, SMILES [H]O[H]
EC numbers: 3.5.1.138 (lipoamidase)

The same reaction in each source database:
- MetaCyc RXN-13031: a [lipoyl-carrier protein]-N6-[(R)-lipoyl]-L-lysine + H2O => a [lipoyl-carrier protein]-L-lysine + (R)-lipoate
